Organism: Metallosphaera sedula (strain ATCC 51363 / DSM 5348 / JCM 9185 / NBRC 15509 / TH2)

Member: Pyridoxal 5'-phosphate synthase subunit PdxS, gene pdxS (Msed_1923), UniProt A4YI11, EC 4.3.3.6
  aldehydo-D-ribose 5-phosphate + D-glyceraldehyde 3-phosphate + L-glutamine = pyridoxal 5'-phosphate + L-glutamate + phosphate + 3 H2O + H(+) [RHEA:31507]
  Evidence for the pathway: by sequence model
Member: Pyridoxal 5'-phosphate synthase subunit PdxT, gene pdxT (Msed_1924), UniProt A4YI12, EC 4.3.3.6, 3.5.1.2
  aldehydo-D-ribose 5-phosphate + D-glyceraldehyde 3-phosphate + L-glutamine = pyridoxal 5'-phosphate + L-glutamate + phosphate + 3 H2O + H(+) [RHEA:31507]
  L-glutamine + H2O = L-glutamate + NH4(+) [RHEA:15889]
  Evidence for the pathway: by sequence model

Pathway: pyridoxal 5'-phosphate biosynthesis (cofactor biosynthesis) in Metallosphaera sedula (strain ATCC 51363 / DSM 5348 / JCM 9185 / NBRC 15509 / TH2).
